Category: Aniridia
Organism: Homo sapiens
Source: DisGeNet, disease

Members (5):
1. ELP4, FOXC1, PAX6, TRIM44, WT1